Reaction: PltL-Cl2-pyrrole-2-carboxylate + 2 FAD + 4 H2O = PltL-pyrrole-2-carboxylate + 2 FADH2 + 6 H(+) + 2 O2 + 2 chloride
Mass and charge balanced.

The same reaction in each source database:
- ModelSEED: 2 O2 + 2 H+ + 2 Cl- + 2 FADH2 + PltL-pyrrole-2-carboxylate = 4 H2O + 2 FAD + PltL-Cl2-pyrrole-2-carboxylate

Names: 1H-pyrrole-2-carbonyl-[peptidyl-carrier protein] chlorinase
EC numbers: 1.14.19.56 (1H-pyrrole-2-carbonyl-[peptidyl-carrier protein] chlorinase)
Source identifiers: ModelSEED rxn48303
MetaNetX MNXR187921
